L-arginine biosynthesis in Methanococcus maripaludis (strain DSM 14266 / JCM 13030 / NBRC 101832 / S2 / LL)

Class: Amino-acid biosynthesis

Sub-pathway: L-ornithine and N-acetyl-L-glutamate from L-glutamate and N(2)-acetyl-L-ornithine (cyclic)
Step 1 of 1: Glutamate N-acetyltransferase, gene argJ (MMP0897), UniProt P62065, EC 2.3.1.35
  N(2)-acetyl-L-ornithine + L-glutamate = N-acetyl-L-glutamate + L-ornithine [RHEA:15349]
  Location: Cytoplasm
  Function: Catalyzes the transfer of the acetyl group from N(2)-acetylornithine to glutamate, forming N-acetylglutamate and L-ornithine.
  Evidence for the pathway: by sequence model

Sub-pathway: N(2)-acetyl-L-ornithine from L-glutamate
Step 2 of 4: Acetylglutamate kinase, gene argB (MMP0063), UniProt Q6M154, EC 2.7.2.8
  N-acetyl-L-glutamate + ATP = N-acetyl-L-glutamyl 5-phosphate + ADP [RHEA:14629]
  Location: Cytoplasm
  Function: Catalyzes the ATP-dependent phosphorylation of N-acetyl-L-glutamate.
  Evidence for the pathway: by sequence model
Step 3 of 4: N-acetyl-gamma-glutamyl-phosphate reductase, gene argC (MMP0116), UniProt Q6M102, EC 1.2.1.38
  N-acetyl-L-glutamate 5-semialdehyde + phosphate + NADP(+) = N-acetyl-L-glutamyl 5-phosphate + NADPH + H(+) [RHEA:21588]
  Location: Cytoplasm
  Function: Catalyzes the NADPH-dependent reduction of N-acetyl-5-glutamyl phosphate to yield N-acetyl-L-glutamate 5-semialdehyde.
  Evidence for the pathway: by sequence model

Sub-pathway: carbamoyl phosphate from bicarbonate
Step 1 of 1: Carbamoyl phosphate synthase small chain, gene carA (MMP1589), UniProt Q6LWW5, EC 6.3.5.5
  hydrogencarbonate + L-glutamine + 2 ATP + H2O = carbamoyl phosphate + L-glutamate + 2 ADP + phosphate + 2 H(+) [RHEA:18633]
  L-glutamine + H2O = L-glutamate + NH4(+) [RHEA:15889]
  Function: Small subunit of the glutamine-dependent carbamoyl phosphate synthetase (CPSase). CPSase catalyzes the formation of carbamoyl phosphate from the ammonia moiety of glutamine, carbonate, and phosphate donated by ATP, constituting the first step of 2 biosynthetic pathways, one leading to arginine and/or urea and the other to pyrimidine nucleotides. The small subunit (glutamine amidotransferase) binds and cleaves glutamine to supply the large subunit with the substrate ammonia.
  Evidence for the pathway: by sequence model

Sub-pathway: L-arginine from L-ornithine and carbamoyl phosphate
Step 1 of 3: Ornithine carbamoyltransferase, gene argF (MMP0553), UniProt Q6LZS1, EC 2.1.3.3
  carbamoyl phosphate + L-ornithine = L-citrulline + phosphate + H(+) [RHEA:19513]
  Location: Cytoplasm
  Function: Reversibly catalyzes the transfer of the carbamoyl group from carbamoyl phosphate (CP) to the N(epsilon) atom of ornithine (ORN) to produce L-citrulline.
  Evidence for the pathway: by sequence model
Step 2 of 3: Argininosuccinate synthase, gene argG (MMP0073), UniProt P61527, EC 6.3.4.5
  L-citrulline + L-aspartate + ATP = 2-(N(omega)-L-arginino)succinate + AMP + diphosphate + H(+) [RHEA:10932]
  Location: Cytoplasm
  Evidence for the pathway: by sequence model
Step 3 of 3: Argininosuccinate lyase, gene argH (MMP0013), UniProt O74026, EC 4.3.2.1
  2-(N(omega)-L-arginino)succinate = fumarate + L-arginine [RHEA:24020]
  Location: Cytoplasm
  Evidence for the pathway: by sequence model
